visual signal transduction
Signed pathway graph from BioCarta. Organism: Homo sapiens.

GTP activates or gives rise to (+) cGMP
transducin-beta/transducin-gamma is a complex of Transducin, GTP
GNAT1 is released or formed from Transducin, GTP
GNAT1 activates or gives rise to (+) PDE6
PDE6 activates or gives rise to (+) GMP
GRK1 activates or gives rise to (+) all-trans retinal Rhodopsin
RCV1 activates or gives rise to (+) all-trans retinal Rhodopsin
absorption of light activates or gives rise to (+) all-trans retinal Rhodopsin
GMP inhibits (-) Ca2+; Na+
GUCA1A activates or gives rise to (+) SLC25A18; SLC25A22
SLC25A22 activates or gives rise to (+) cGMP
SLC25A18 activates or gives rise to (+) cGMP
cGMP activates or gives rise to (+) Ca2+; Na+; GMP
Ca2+ activates or gives rise to (+) GUCA1A
GDP is released or formed from all-trans retinal Rhodopsin, Transducin, GTP
all-trans retinal Rhodopsin/Arrestin is a complex of ARRB1, all-trans retinal Rhodopsin
ARRB1 is released or formed from all-trans retinal Rhodopsin/Arrestin
RHO is released or formed from all-trans retinal Rhodopsin/Arrestin
RHO activates or gives rise to (+) all-trans retinal Rhodopsin

Genes (8): ARRB1, GNAT1, GRK1, GUCA1A, RCVRN, RHO, SLC25A18, SLC25A22